Adamtsl2 (MGI:MGI:1925044)
GO-CAM causal activity model. Organism: Mus musculus.

Annotated activities:
- Adamtsl2 has microfibril binding; input Fbn1 [PMID 25762570]
- Adamtsl2 has microfibril binding; input Fbn2 [PMID 25762570]
- Adamtsl2 acts causally upstream of or within extracellular matrix organization (occurs in lung) [PMID 25762570]
- Adamtsl2 acts causally upstream of or within negative regulation of transforming growth factor beta receptor signaling pathway [PMID 25762570]
- Adamtsl2 acts causally upstream of or within lobar bronchus epithelium development [PMID 25762570]
Other statements:
- Adamtsl2 (located in extracellular matrix) [PMID 17509843]
- Adamtsl2 (located in extracellular region) [PMID 17509843]